Rab10 (MGI:MGI:105066)
GO-CAM causal activity model. Organism: Mus musculus.

Annotated activities:
- Rab10 acts causally upstream of or within intracellular protein transport [author statement supported by traceable reference: PMID 11042173]
- Rab10 has protein binding; input Rims1 [physical interaction: PMID 12578829]
Other statements:
- Rab10 (located in Golgi apparatus) [direct assay: PMID 11042173]